Caption: Abscisic acid (ABA) biosynthesis pathway. De novo ABA biosynthesis begins in plastid, catalyzed by several enzymes (ZEP, zeaxanthin epoxidase; VDE, violaxanthin de-epoxidase; ABA4, ABA-deficient 4; NCED, nine-cis-apoxicarotenoid-dioxygenase ) that convert zeaxanthin into xanthoxin. After transport into the cytosol, xanthoxin is subjected to oxidation steps mediated by three enzymes (ABA2, ABA-deficient 2; AAO3, abscisic aldehyde oxidase and ABA3, ABA-deficient 3) giving rise to ABA. Abscisic acid can be modified by CYP707A enzymes that yield phaseic acid (PA). The latter is the substrate of the PA reductase (PAR) that forms dihydrophaseic acid. Alternatively, ABA is glucosylated by ABA glucosyltransferase (GT) into ABA-GT that can be transported into the vacuole and the endoplasmic reticulum (ER). Abscisic acid–GT can be converted back into ABA by the glycosyl hydrolase BG1. Created with ‘Biorender’.
Paper: Apocarotenoids Involved in Plant Development and Stress Response. Abrar Felemban, et al. Front Plant Sci. 2019;10:1168. PMC6777418, F1
Pathway figure: Abscisic acid (ABA) biosynthesis pathway
